MNXR122307: RXN-8398.c

Reaction: hydrogen sulfide (MNXM1366460) + thiophosgene (MNXM9153) = H(+) (MNXM1) + 2 chloride (MNXM735978) + carbon disulfide (MNXM8369)
Mass and charge balanced.
Compounds:
- hydrogen sulfide (MNXM1366460; chebi:29919), HS, charge -1, SMILES [H][S-]
- thiophosgene (MNXM9153; chebi:29366), CCl2S, charge 0, SMILES S=C(Cl)Cl
- H(+) (MNXM1; mnx:PROTON), H, charge 1, SMILES [H+]
- chloride (MNXM735978; chebi:17996), Cl, charge -1, SMILES [Cl-]
- carbon disulfide (MNXM8369; chebi:23012), CS2, charge 0, SMILES S=C=S

The same reaction in each source database:
- MetaCyc RXN-8398: thiophosgene + hydrogen sulfide => 2 H+ + carbon disulfide + 2 chloride
- ModelSEED rxn24895 (RXN-8398.c): H2S + carbon chlorosulfide = H+ + 2 Cl- + Carbon disulfide
